CPD-8594 (cpd25354) in ModelSEED biochemistry

formula C20H34NO15R, charge 0; SMILES *O[C@@H]1O[C@H](CO)[C@@H](O[C@@H]2O[C@H](CO)[C@H](O)[C@H](O)[C@H]2O)[C@H](O[C@@H]2O[C@@H](C)[C@@H](O)[C@@H](O)[C@@H]2O)[C@H]1NC(C)=O

Synonyms: a 1,4-beta-D-galactosyl-(alpha-1,3-L-fucosyl)-N-acetyl-D-glucosaminyl-R; a 1,4-beta-D-galactosyl-(alpha-1,3-L-fucosyl)-N-acetyl-D-glucosaminyl-[glycoprotein]; a Lewis x epitope; a beta-D-galactosyl-(1->4)-[alpha-L-fucosyl-(1->3)]-N-acetyl-D-glucosaminyl-R; a histo-blood group Lex antigen; stage-specific embryonic antigen 1

MetaCyc CPD-8594

Formed in:
- B-D-Gal-14-B-D-NAcGln-Glglycopeptides + GUANOSINE_DIPHOSPHATE_FUCOSE <=> GDP + H+ + CPD-8594 (rxn19749, EC 2.4.1.152)
- beta-D-Galactosyl-1,4-N-acetyl-D-glucosaminyl-glycoprotein + GDP-beta-L-fucose <=> GDP + H+ + CPD-8594 (rxn45912)
Consumed in:
- GDP-beta-L-fucose + CPD-8594 <=> GDP + H+ + Antigen-Ley (rxn44114, EC 2.4.1.344)